Relations of Homo sapiens UXT-AS1 in Comparative Toxicogenomics Database, through Pathway Commons

UXT-AS1 is affected by 2-palmitoylglycerol [PMID 37199045]; benzo[a]pyrene [PMID 27901495, 32234424]; cisplatin [PMID 27392435]; sodium arsenite [PMID 34032870]; valproic acid [PMID 29154799].